# ω-conotoxin GVIA
Type: peptide

Targets:
- Cav2.1 [Cacna1a] (channel blocker, antagonist; pIC50 6.0; rat; PMID 10938268)
- Cav2.2 [Cacna1b] (channel blocker, antagonist, family selective; pIC50 10.4; rat; PMID 10938268)